EC 1.14.15.14: methyl-branched lipid omega-hydroxylase (BRENDA)
Synonyms: CYP124

Protein in Mycobacterium tuberculosis: studied in [Jensen 2012]; cyp124 (P9WPP3) [Johnston 2009, Vasilevskaya 2017]
Natural substrates and products in Mycobacterium tuberculosis: a methyl-branched lipid + O2 + reduced ferredoxin [iron-sulfur] cluster + H+ -> an omega-hydroxy-methyl-branched lipid + H2O + oxidized ferredoxin [iron-sulfur] cluster (the enzyme uses spinach NAD(P)H-dependent ferredoxin reductase and the [2Fe-2S] iron-sulfur protein ferredoxin as an electron transport system) [Jensen 2012]; a methyl-branched lipid + O2 + reduced ferredoxin [iron-sulfur] cluster + H+ -> an omega-hydroxy-methyl-branched lipid + H2O + oxidized ferredoxin [iron-sulfur] cluster [Johnston 2009]
Substrates and products in Mycobacterium tuberculosis: cholest-4-en-3-one + O2 + reduced ferredoxin [iron-sulfur] cluster + H+ -> ? + H2O + oxidized ferredoxin [iron-sulfur] cluster [Jensen 2012]; farnesol + O2 + reduced ferredoxin [iron-sulfur] cluster + H+ -> ? + H2O + oxidized ferredoxin [iron-sulfur] cluster [Jensen 2012]; geranylgeraniol + O2 + reduced ferredoxin [iron-sulfur] cluster + H+ -> ? + H2O + oxidized ferredoxin [iron-sulfur] cluster [Jensen 2012]; the enzyme shows very low activity towards palmitic acid and 15-methyl-palmitic acid [Jensen 2012]; 15-methylpalmitic acid + O2 + reduced ferredoxin [iron-sulfur] cluster + H+ -> ? [Johnston 2009]; farnesol + O2 + reduced ferredoxin [iron-sulfur] cluster + H+ -> ? (best substrate) [Johnston 2009]; farnesyl diphosphate + O2 + reduced ferredoxin [iron-sulfur] cluster + H+ -> ? [Johnston 2009]; geranylgeraniol + O2 + reduced ferredoxin [iron-sulfur] cluster + H+ -> ? [Johnston 2009]; the enzyme shows no activity with geraniol, lauric acid, phytane, pristane, phylloquinone (vitamin K1), menaquinone (vitamin K2), or bifonazole [Johnston 2009]; palmitic acid + O2 + reduced ferredoxin [iron-sulfur] cluster + H+ -> ? (the enzyme oxidizes the omega-1,omega-2, and omega-position of palmitic acid) [Johnston 2009]; phytanic acid + O2 + reduced ferredoxin [iron-sulfur] cluster + H+ -> ? [Johnston 2009]; farnesol + O2 + reduced adrenodoxin [iron-sulfur] cluster + H+ -> ? + H2O + oxidized adrenodoxin [iron-sulfur] cluster [Vasilevskaya 2017]; geraniol + O2 + reduced adrenodoxin [iron-sulfur] cluster + H+ -> ? + H2O + oxidized adrenodoxin [iron-sulfur] cluster [Vasilevskaya 2017]; geranylgeraniol + O2 + reduced adrenodoxin [iron-sulfur] cluster + H+ -> ? + H2O + oxidized adrenodoxin [iron-sulfur] cluster [Vasilevskaya 2017]; lauric acid + O2 + reduced adrenodoxin [iron-sulfur] cluster + H+ -> ? + H2O + oxidized adrenodoxin [iron-sulfur] cluster [Vasilevskaya 2017]; the fusion complex of cytochrome b5 and NADH-cytochrome b5 reductase reduces Cyp124 (reduction efficiency -12.9%). The electron transfer pair adrenodoxin/NADPH-adrenodoxin reductase has a similar efficiency for Cyp124 reduction (reduction efficiency -9.4%) as the fusion complex. Rat NADPH-cytochrome P450 reductase is less effective for Cyp124 reduction. The enzyme can oxidize provitamin D3 (7-dehydrocholesterol) and vitamin D3. The final product is different from 1alpha- and 25-hydroxyvitamin D3 [Vasilevskaya 2017]; phytanic acid + O2 + reduced adrenodoxin [iron-sulfur] cluster + H+ -> ? + H2O + oxidized adrenodoxin [iron-sulfur] cluster [Vasilevskaya 2017]
Cofactors in Mycobacterium tuberculosis: NADPH [Jensen 2012]; cytochrome P450 (six-coordinate, low-spin form of cytochrome P450 with Soret region absorption maximum at 417 nm) [Vasilevskaya 2017]
KM in Mycobacterium tuberculosis: 0.021 mM for farnesol (at pH 7.5 and 25°C) [Jensen 2012]; 0.036 mM for cholest-4-en-3-one (at pH 7.5 and 25°C) [Jensen 2012]; 0.009 mM for 15-methylpalmitic acid (at pH 7.4 and 25°C) [Johnston 2009]; 0.032 mM for geranylgeraniol (at pH 7.4 and 25°C) [Johnston 2009]; 0.036 mM for farnesol (at pH 7.4 and 25°C) [Johnston 2009]; 0.054 mM for phytanic acid (at pH 7.4 and 25°C) [Johnston 2009]
kcat in Mycobacterium tuberculosis: 0.195 s-1 for cholest-4-en-3-one (at pH 7.5 and 25°C) [Jensen 2012]; 0.258 s-1 for farnesol (at pH 7.5 and 25°C) [Jensen 2012]
Subunits in Mycobacterium tuberculosis: x * 50000, SDS-PAGE [Johnston 2009]; x * 48700, calculated from amino acid sequence [Johnston 2009]; x * 48000, SDS-PAGE [Vasilevskaya 2017]
Molecular weight in Mycobacterium tuberculosis: 48700 Da (x * 48700, calculated from amino acid sequence) [Johnston 2009]; 50000 Da (x * 50000, SDS-PAGE) [Johnston 2009]
Crystal structure in Mycobacterium tuberculosis: hanging drop vapor diffusion method, free enzyme using 1% (w/v) PEGMME 2000, 0.1 M Na cacodylate (pH 6.8), and 0.9 M succinic acid, and enzyme in complex with phytanic acid using 21% (w/v) PEG 4000, 0.1 M Bis-Tris (pH 5.5), and 0.2 M calcium acetate [Johnston 2009]
Cloning in Mycobacterium tuberculosis: expressed in Escherichia coli DH5alpha cells [Johnston 2009]
Purification in Mycobacterium tuberculosis: Ni2+-NTA column chromatography [Johnston 2009]
Names used in Mycobacterium tuberculosis: CYP124 [Jensen 2012, Johnston 2009, Vasilevskaya 2017]

Protein in Mycobacterium tuberculosis H37Rv: cyp124 (P9WPP3) [Johnston 2009, Vasilevskaya 2017]
Natural substrates and products in Mycobacterium tuberculosis H37Rv: a methyl-branched lipid + O2 + reduced ferredoxin [iron-sulfur] cluster + H+ -> an omega-hydroxy-methyl-branched lipid + H2O + oxidized ferredoxin [iron-sulfur] cluster [Johnston 2009]
Substrates and products in Mycobacterium tuberculosis H37Rv: 15-methylpalmitic acid + O2 + reduced ferredoxin [iron-sulfur] cluster + H+ -> ? [Johnston 2009]; farnesol + O2 + reduced ferredoxin [iron-sulfur] cluster + H+ -> ? (best substrate) [Johnston 2009]; farnesyl diphosphate + O2 + reduced ferredoxin [iron-sulfur] cluster + H+ -> ? [Johnston 2009]; the enzyme shows no activity with geraniol, lauric acid, phytane, pristane, phylloquinone (vitamin K1), menaquinone (vitamin K2), or bifonazole [Johnston 2009]; farnesol + O2 + reduced adrenodoxin [iron-sulfur] cluster + H+ -> ? + H2O + oxidized adrenodoxin [iron-sulfur] cluster [Vasilevskaya 2017]; geraniol + O2 + reduced adrenodoxin [iron-sulfur] cluster + H+ -> ? + H2O + oxidized adrenodoxin [iron-sulfur] cluster [Vasilevskaya 2017]; geranylgeraniol + O2 + reduced adrenodoxin [iron-sulfur] cluster + H+ -> ? + H2O + oxidized adrenodoxin [iron-sulfur] cluster [Vasilevskaya 2017]; lauric acid + O2 + reduced adrenodoxin [iron-sulfur] cluster + H+ -> ? + H2O + oxidized adrenodoxin [iron-sulfur] cluster [Vasilevskaya 2017]; the fusion complex of cytochrome b5 and NADH-cytochrome b5 reductase reduces Cyp124 (reduction efficiency -12.9%). The electron transfer pair adrenodoxin/NADPH-adrenodoxin reductase has a similar efficiency for Cyp124 reduction (reduction efficiency -9.4%) as the fusion complex. Rat NADPH-cytochrome P450 reductase is less effective for Cyp124 reduction. The enzyme can oxidize provitamin D3 (7-dehydrocholesterol) and vitamin D3. The final product is different from 1alpha- and 25-hydroxyvitamin D3 [Vasilevskaya 2017]

References:
[Jensen 2012] Jensen, K.; Johnston, J.B.; de Montellano, P.R.; M?ller, B.L. Photosystem I from plants as a bacterial cytochrome P450 surrogate electron donor: terminal hydroxylation of branched hydrocarbon chains (2012), Biotechnol. Lett., 34, 239-245.
[Johnston 2009] Johnston, J.B.; Kells, P.M.; Podust, L.M.; Ortiz de Montellano, P.R. Biochemical and structural characterization of CYP124: a methyl-branched lipid omega-hydroxylase from Mycobacterium tuberculosis (2009), Proc. Natl. Acad. Sci. USA, 106, 20687-20692.
[Vasilevskaya 2017] Vasilevskaya, A.V.; Yantsevich, A.V.; Sergeev, G.V.; Lemish, A.P.; Usanov, S.A.; Gilep, A.A. Identification of Mycobacterium tuberculosis enzyme involved in vitamin D and 7-dehydrocholesterol metabolism (2017), J. Steroid Biochem. Mol. Biol., 169, 202-209 .